Yindan Xinnaotong
Rattus norvegicus, Comparative Toxicogenomics Database, MeSH C000728638

Yindan Xinnaotong results in increased expression of protein:
- Bdnf, Creb1, Pecam1, Vegfa (PMID 40819643)

Yindan Xinnaotong results in increased expression of mRNA:
- Bdnf, Creb1, Vegfa (PMID 40819643)

Effects on cell and tissue processes:
- Yindan Xinnaotong results in increased adult walking behavior (PMID 40819643)
- Yindan Xinnaotong results in increased dendritic spine development, in CA1 Region, Hippocampal, CA3 Region, Hippocampal, Neurons, Dendritic Spines (PMID 40819643)
- Yindan Xinnaotong results in increased modification of synaptic structure, in CA1 Region, Hippocampal, CA3 Region, Hippocampal, Neurons, Synapses (PMID 40819643)
- Yindan Xinnaotong results in increased positive regulation of vascular wound healing, in CA1 Region, Hippocampal, CA3 Region, Hippocampal, Blood Vessels (PMID 40819643)
- Yindan Xinnaotong affects regulation of neuronal synaptic plasticity, in CA1 Region, Hippocampal, CA3 Region, Hippocampal, Neurons, Synapses (PMID 40819643)
